NFE2L2 (nuclear factor (erythroid-derived 2)-like 2)
Signalling relations curated in SPIKE. Organism: Homo sapiens.

Upstream: CK2 regulates (effect not stated) NFE2L2 by transcription regulation. High levels of phosphrylation bt CK2 may cause nfe2l2 degradeation [Pi 2007, PMID 17512459]
Upstream: PRKC activates (+) NFE2L2 by phosphorylation [Li 2004, PMID 15289456]
Upstream: BACH1 inhibits (-) the regulation of NQO1 by NFE2L2 by transcription regulation, acting on NFE2L2 [Dhakshinamoorthy 2005, PMID 15734732]
Upstream: EIF2AK3 activates (+) NFE2L2 by phosphorylation [Cullinan 2003, PMID 14517290]
Upstream: FYN inhibits (-) NFE2L2 by phosphorylation [Jain 2006, PMID 16513647]
Upstream: CREBBP activates (+) NFE2L2 by physical interaction [Hung 2001, PMID 11154691]
Upstream: MAF activates (+) NFE2L2 by physical interaction [Li 2008, PMID 18694732]
Upstream: CUL3-ROC1 inhibits (-) NFE2L2 by ubiquitination [Li 2008, PMID 18694732]
Upstream: KEAP1 inhibits (-) NFE2L2 by physical interaction [Li 2008, PMID 18694732] [Singh 2006, PMID 17020408]
Upstream: BRCA1 activates (+) the regulation of NQO1 by NFE2L2 by transcription regulation, acting on NFE2L2 [Bae 2004, PMID 15520196]
Downstream: NFE2L2 activates (+) PRDX1 by transcription regulation [Li 2004, PMID 15289456]
Downstream: NFE2L2 regulates (effect not stated) PRNP. Extracted automatically from Kegg XML filespath:hsa05060
Downstream: NFE2L2 regulates (effect not stated) TXNRD1 by transcription regulation [Hintze 2003, PMID 12949356]
Downstream: NFE2L2 regulates (effect not stated) NQO2 by transcription regulation [Wang 2006, PMID 16545679]
Downstream: NFE2L2 regulates (effect not stated) TXN by transcription regulation [Tanito 2005, PMID 15728556]
Downstream: NFE2L2 regulates (effect not stated) GPX2 by transcription regulation [Banning 2005, PMID 15923610]
Downstream: NFE2L2 regulates (effect not stated) ABCC1 by transcription regulation [Kurz 2001, PMID 11467849]
Downstream: NFE2L2 regulates (effect not stated) GCLM by transcription regulation [Erickson 2002, PMID 12070177]
Downstream: NFE2L2 regulates (effect not stated) GNAI2 by transcription regulation [Arinze 2005, PMID 15640523]
Downstream: NFE2L2 regulates (effect not stated) FTL by transcription regulation [Hintze 2005, PMID 16217041]
Downstream: NFE2L2 regulates (effect not stated) GCLC by transcription regulation [Wild 1998, PMID 9601066]
Downstream: NFE2L2 regulates (effect not stated) ETS1 by transcription regulation [Wilson 2005, PMID 16234432]
Downstream: NFE2L2 regulates (effect not stated) FTH1 by transcription regulation [Tsuji 2000, PMID 10913165]
Downstream: NFE2L2 regulates (effect not stated) AKR1C1 by transcription regulation [Lou 2006, PMID 16478829]
Downstream: NFE2L2 activates (+) OSGIN1 by transcription regulation [Jyrkk?nen 2008, PMID 18535259]
Downstream: NFE2L2 activates (+) GCLM by transcription regulation [Jyrkk?nen 2008, PMID 18535259] [So 2006, PMID 16485034]
Downstream: NFE2L2 activates (+) HMOX1 by transcription regulation [Jyrkk?nen 2008, PMID 18535259] [Liu 2008, PMID 18241676]
Downstream: NFE2L2 activates (+) NQO1 by transcription regulation [Jyrkk?nen 2008, PMID 18535259] [Liu 2008, PMID 18241676]
Interacts with: CREBBP [PMID 11683914]; MAFK [PMID 10747902]; CASP3 (IP) [PMID 16189514]; XPO1 (IP) [PMID 16513647]; NFE2 (IP) [PMID 16189514]; PPARG (IP) [PMID 10930400, 16189514]; PMF1 [PMID 10419538]; PIK3CG [PMID 12391262]; MAFF [PMID 12490281]; MAFG (IP) [PMID 16189514, 18585411]; EIF2AK3 [PMID 14517290]; ATF4 (IP) [PMID 16189514]; KEAP1 [PMID 16888629]; JUN [PMID 9872330]